myrothec-15(17)-en-7,19-diol biosynthetic gene cluster (FunBGCs FBGC00760)

Organism: Myrothecium gramineum ZLW0801-19

Genes, in cluster order
- MgMS (XCA47578.1): terpene synthase MgMS
- MgP450 (XCA47579.1): cytochrome P450 monooxygenase MgP450

References: PMID 39182256